Variant: ASPL-TFE3 fusion
KEGG variant 7030v2, Homo sapiens
Type: 
Gene: TFE3  transcription factor E3 isoform 1

Variations:
* translocation t(X;17)(p11;q25); COSF: 394 396 814

Networks:
* Transcription (cancer) (nt06240)

Diseases:
* Alveolar soft part sarcoma (H00051)

References:
* Helman LJ and Meltzer P. Mechanisms of sarcoma development. Nat Rev Cancer 3:685-94 (2003) doi:10.1038/nrc1168
* Thway K. Pathology of soft tissue sarcomas. Clin Oncol (R Coll Radiol) 21:695-705 (2009) doi:10.1016/j.clon.2009.07.016
